microRNA: hsa-miR-1228-5p
Species: Homo sapiens
Database: DIANA-TarBase

Experimentally supported targets (15):
- CDIPT (CDP-diacylglycerol--inositol 3-phosphatidyltransferase)
- CITED2 (Cbp/p300 interacting transactivator with ED-rich tail 2)
- CUL4B (cullin 4B)
- EGR1 (early growth response 1)
- GPX8 (glutathione peroxidase 8 (putative))
- HMGA2 (high mobility group AT-hook 2)
- ITGA5 (integrin subunit alpha 5)
- LDLR (low density lipoprotein receptor)
- LIF (LIF interleukin 6 family cytokine)
- LINC02693 (long independently transcribed non-coding RNA 2693)
- MTCL2 (microtubule crosslinking factor 2)
- MYPN (myopalladin)
- PKM (pyruvate kinase M1/2)
- RRM1 (ribonucleotide reductase catalytic subunit M1)
- TRIM25 (tripartite motif containing 25)
